OR4F5
Organism: Homo sapiens
Identifier: Q8NH21
Protein name: Olfactory receptor 4F5

Regulation collected from pathway and interaction resources:
E2F4 (Transcription factor E2F4) regulates transcription of OR4F5 [HTRIdb; PMID 17531812]

Intercellular roles and location: cell surface, plasma membrane, receptor, transmembrane